Pathway figure: MiRNA biogenesis and regulatory signaling pathways
Paper: Epigenetic modification mechanisms involved in keloid: current status and prospect. Wenchang Lv, et al. Clin Epigenetics. 2020;12:183. PMC7690154, F1
Text mining of the figure suggests these Homo sapiens genes: PTEN, SMAD7, SMAD2, RHOA, SMAD3, SMAD4, E2F4, MIR637, RAN, DROSHA, DGCR8

Caption: Schematic diagram of miRNA biogenesis and regulatory signaling pathways. MiRNAs are endogenous single-stranded RNAs with lengths of approximately 18–22 nucleotides. In the synthesis process of miRNAs, various enzymes are involved, including RNA polymerase, Drosha and Dicer enzymes, and Exportin-5 protein (a transporter protein). The pivotal role of mature miRNAs in regulating signaling pathways through binding to the 3′ untranslated region of the target mRNA, including PI3K/AKT signaling pathway and TGF-β signaling pathway. GTP: guanosine triphosphate; miRNA: microRNA; TRBP: TAR RNA binding protein
